# AseR regulon

Organism: Geobacillus kaustophilus HTA426
Source: RegPrecise 3
Regulator type: Transcription factor
Regulation mode: repressor
Size: 6 genes in 2 operons
Method: comparative genomics reconstruction; positions are relative to the first gene's start codon

Regulated operons:
Operon aseR-arsB-arsC
  Sites: TATATAAGTACTTAATTATATA at -124 (score 6.8); TATATAAGCAAATCATGATATG at -42 (score 5.9)
  aseR (GK3224): Transcriptional regulator of arsenic resistance, ArsR family
  arsB (GK3223): Arsenite efflux transporter
  arsC (GK3222): Arsenate reductase (EC 1.20.4.1)
Operon aseR-arsB-arsC
  Sites: TATATAAGTATGTAGTTATATA at -212 (score 6.9); TATATAAGTAAATAACTATATA at -48 (score 6.5)
  aseR (GK0587): Transcriptional regulator of arsenic resistance, ArsR family
  arsB (GK0588): Arsenite efflux transporter
  arsC (GK0589): Arsenate reductase (EC 1.20.4.1)

Biological process: Arsenic resistance
Effector: Arsenite
Regulator family: ArsR
Regulator locus tag: GK0587, GK3224
Regulog: AseR - Bacillales
